SFMBT2 (Homo sapiens): relations recorded in Comparative Toxicogenomics Database
This database curates links between chemicals and genes. Its gene-to-gene pairs are inferred by rule, often only because both genes are linked to the same chemical, so the cited papers may not show a direct effect.

SFMBT2 has its expression controlled by EGF [PMID 24758408]; NOG [PMID 27188386].
SFMBT2 is affected by 17beta-estradiol [PMID 24758408]; 2,3,7,8-tetrachlorodibenzodioxine [PMID 19933214, 27913140, 29704546]; 2-palmitoylglycerol [PMID 37199045]; Aflatoxin B2 alpha [PMID 30157460]; CH-223191 [PMID 29704546]; N-methyl-4-phenylpyridinium [PMID 24810058]; acrylamide [PMID 32763439]; aflatoxin B1 [PMID 30157460]; aldehyde [PMID 25014914]; all-trans-retinoic acid [PMID 23724009]; atrazine [PMID 22378314]; belinostat [PMID 26272509, 27188386]; benzo[a]pyrene [PMID 27901495]; benzo[a]pyrene diol epoxide I [PMID 19150397]; benzo[e]pyrene [PMID 30157460]; bisphenol A [PMID 31601247]; butanal [PMID 26079696]; dioxygen [PMID 26516004]; dorsomorphin [PMID 27188386]; doxorubicin [PMID 29803840]; entinostat [PMID 26272509, 27188386]; fulvestrant [PMID 31601247]; iron dichloride [PMID 35984750]; lead(0) [PMID 28903495]; methapyrilene [PMID 30157460].
SFMBT2 is affected by nickel atom [PMID 24768652, 25583101]; panobinostat [PMID 26272509, 27188386]; pentanal [PMID 26079696]; perfluorohexanesulfonic acid [PMID 25812627]; perfluorononanoic acid [PMID 25812627]; perfluorooctane-1-sulfonic acid [PMID 25812627]; perfluorooctanoic acid [PMID 25812627]; phenylmercury acetate [PMID 26272509, 27188386]; poly(ethylene glycol) [PMID 24888373]; potassium chromate [PMID 22714537]; propanal [PMID 26079696]; sunitinib [PMID 31533062]; temozolomide [PMID 31758290]; trichostatin A [PMID 24935251, 26272509, 27188386]; urethane [PMID 28818685]; valproic acid [PMID 23179753, 24383497, 24935251, 26272509, 27188386]; vorinostat [PMID 26272509, 27188386].